Pathway figure: Hypothetical scheme for the unfolded protein response-induced signaling cascade in MANF-deficient beta cells
Paper: Emerging Roles for Mesencephalic Astrocyte-Derived Neurotrophic Factor (MANF) in Pancreatic Beta Cells and Diabetes. Tatiana Danilova, et al. Front Physiol. 2018;9:1457. PMC6198132, F3
Candidate Homo sapiens genes, from OCR of the figure and alias matching: MANF, EIF2A, TRIB3, BCL10, TRAF2, ATF6, IK, XBP1, ATF4, COP1

Caption: Hypothetical scheme for the unfolded protein response-induced signaling cascade in MANF-deficient beta cells. Ablation of MANF in mouse beta cells in vivo leads to sustained UPR, increased inflammatory signaling and beta cell death. The IRE1α pathway, Xbp1s and Chop mRNA levels were found increased in the pancreases of Manf-/- embryos at E18.5, whereas the PERK and ATF6 pathways were upregulated and chronically activated after birth in Manf-/- islets (). Chronic activation of IRE1α and its oligomerization, has been shown to recruit TRAF2 and ASK1 in a complex that activates JNK and p38 signaling cascades, leading to increased expression of CHOP and pro-apoptotic genes (; ). IRE1α/TRAF2 complex also stimulates the activation of pro-inflammatory NF-κB signaling cascades via IκBα proteosomal degradation by ERAD leading to intrinsic beta cell death. BCL10 expression levels were found decreased in cytokine-treated human beta cells and silencing of MANF in cytokine-treated human EndoC-βH1 resulted in a significant increase of BCL10 expression (), suggesting involvement of BCL10 in the beta cell survival pathway regulated by MANF. BCL10 is a known inducer of apoptosis and an upstream regulator of NF-κB and also a binding partner of TRAF2 (). Thus, BCL10 was placed with TRAF2 activated by IRE1α in the scheme. NF-κB nuclear translocation induces among other genes, iNOS expression leading to subsequent NO formation. NO constrain the SERCA2b pump, consequently leading to depletion of Ca2+ from the ER, resulting in increased ER stress () and cell death. The role of the JNK/p38 pathway in Manf-/- islets is under investigation. Activation of ATF6 pathway results in enhanced expression of pro-apoptotic transcription factor CHOP. The activation of PERK pathway followed by phosphorylation of eIF2α leads to global inhibition of protein synthesis and selective increase in translation of transcription factor ATF4. EIF2α was chronically phosphorylated and ATF4 mRNA upregulated in islets from Manf-/- mice (). Global inhibition of translation induced by pEIFα also leads to reduced expression of inhibitory IκBα resulting in increased NF-κB nuclear translocation and activation of inflammatory genes. ATF4 is known to induce the expression of Chop, Trib3 and Xbp1. Trib3 has been shown to inhibit AKT phosphorylation in the insulin signaling pathway (). In addition, Trib3 expression was shown to be reduced in beta cells with genetically reduced insulin production due to reduced PERK/eIF2α/ATF4 activation (). Reduced ATF4 led to increased AKT Ser473 phosphorylation and increase in beta cell proliferation via cyclinD1. Thus decreased beta cell proliferation in Manf-/- mice could be caused by increased ATF4-induced Trib3 mRNA expression and increased inhibition of AKT Ser473 phosphorylation and insulin signaling. ER, endoplasmic reticulum; ATF6, activating transcription factor 6; S1P and S2P, site 1 and 2 proteases; ATF6f, cytosolic fragment of ATF6; PERK, protein kinase RNA(PKR)-like endoplasmic reticulum kinase; eIF2α, eukaryotic translation initiation factor 2α; Trib3, pseudokinase tribbles homolog 3; PI3K, phosphatidylinositide 3-kinases; AKT, protein kinase B; IRE1, inositol-requiring protein 1; TRAF2, TNF receptor associated factor 2; ASK1, apoptosis signal-regulating kinase-1;NF-κB, nuclear factor κ-light-chain-enhancer of activated B cells; JNK, c-Jun N-terminal kinases, BCL10, B-cell lymphoma/leukemia 10; IκB, inhibitor of κB kinases; iNOS, inducible nitric oxide synthase: NO, nitric oxide; SERCA2b, sarcoplasmic/endoplasmic reticulum calcium ATPase. This scheme is modified from .
